Reaction: acetyl-CoA = noranthrone
Not balanced or not checked.

The same reaction in each source database:
- ModelSEED: Acetyl-CoA = norsolorinate anthrone

Names: RXN-9479.c

Source identifiers: ModelSEED rxn25601
MetaNetX MNXR177478
